sucrose degradation II (sucrose synthase) (MetaCyc pathway; reactions matched in BKMS-react)

- phosphoglucosamine mutase (EC 5.4.2.10) [Escherichia coli K-12 glmM; Bacillus subtilis subsp. subtilis str. 168 glmM]; phosphoglucomutase (alpha-D-glucose-1,6-bisphosphate-dependent) (EC 5.4.2.2) [Homo sapiens PGM1, PGM2; Mus musculus Pgm1, Pgm2; Saccharomyces cerevisiae S288C PGM1, PGM2; Escherichia coli K-12 pgm; Arabidopsis thaliana At1g23190, At1g70730, PGMP; Bacillus subtilis subsp. subtilis str. 168 pgcA]; phosphoacetylglucosamine mutase (EC 5.4.2.3) [Homo sapiens PGM3; Mus musculus Pgm3; Saccharomyces cerevisiae S288C PCM1; Arabidopsis thaliana DRT101]; phosphoglucomutase (glucose-cofactor) (EC 5.4.2.5); phosphomannomutase (EC 5.4.2.8) [Homo sapiens PMM1, PMM2; Mus musculus Pmm1, Pmm2; Saccharomyces cerevisiae S288C SEC53; Escherichia coli K-12 manB; Arabidopsis thaliana PMM]: alpha-D-glucose 1-phosphate = D-glucose 6-phosphate
   note: natural substrates
   ids: KEGG R08639; MetaCyc PHOSPHOGLUCMUT-RXN,RXN-16999; SABIO-RK 12817,7674; BRENDA BR18,BS1162
- UDP-N-acetylglucosamine diphosphorylase (EC 2.7.7.23) [Homo sapiens UAP1; Mus musculus Uap1; Saccharomyces cerevisiae S288C QRI1; Escherichia coli K-12 glmU; Arabidopsis thaliana GLCNAC1PUT1, GLCNAC1PUT2; Bacillus subtilis subsp. subtilis str. 168 glmU]; glucose-1-phosphate thymidylyltransferase (EC 2.7.7.24) [Escherichia coli K-12 rfbA, rffH; Bacillus subtilis subsp. subtilis str. 168 rmlA]; nucleoside-triphosphate-aldose-1-phosphate nucleotidyltransferase (EC 2.7.7.28); glucose-1-phosphate cytidylyltransferase (EC 2.7.7.33) [Bacillus subtilis subsp. subtilis str. 168 yfnH]; glucuronate-1-phosphate uridylyltransferase (EC 2.7.7.44); UTP-monosaccharide-1-phosphate uridylyltransferase (EC 2.7.7.64) [Arabidopsis thaliana USP]; UDP-N-acetylgalactosamine diphosphorylase (EC 2.7.7.83) [Homo sapiens UAP1; Mus musculus Uap1; Arabidopsis thaliana GLCNAC1PUT1, GLCNAC1PUT2]; UTP-glucose-1-phosphate uridylyltransferase (EC 2.7.7.9) [Homo sapiens UGP2; Mus musculus Ugp2; Saccharomyces cerevisiae S288C UGP1, YHL012W; Escherichia coli K-12 galF, galU; Arabidopsis thaliana GLCNAC1PUT2, UGP1, UGP2, UGP3; Bacillus subtilis subsp. subtilis str. 168 gtaB, yngB, ytdA]: UTP + alpha-D-glucose 1-phosphate = diphosphate + UDP-glucose
   note: UDP-sugar pyrophosphorylase; natural substrates
   ids: KEGG R00289,R08845; MetaCyc GLUC1PURIDYLTRANS-RXN; SABIO-RK 68,8973; BRENDA BR47905,BR48768,BS383404
- glucose-6-phosphate isomerase (EC 5.3.1.9) [Homo sapiens GPI; Mus musculus Gpi; Saccharomyces cerevisiae S288C PGI1; Escherichia coli K-12 pgi; Arabidopsis thaliana PGI1, PGIC; Bacillus subtilis subsp. subtilis str. 168 pgi]: alpha-D-glucose 6-phosphate = beta-D-fructofuranose 6-phosphate
   note: reversible; natural substrates
   ids: KEGG R02740; MetaCyc PGLUCISOM-RXN; BRENDA BR240
- ribokinase (EC 2.7.1.15) [Homo sapiens RBKS; Mus musculus Rbks; Saccharomyces cerevisiae S288C RBK1; Escherichia coli K-12 rbsK; Arabidopsis thaliana RBSK; Bacillus subtilis subsp. subtilis str. 168 ccrZ, rbsK]; glucokinase (EC 2.7.1.2) [Saccharomyces cerevisiae S288C EMI2, GLK1; Escherichia coli K-12 glk; Bacillus subtilis subsp. subtilis str. 168 glcK]; fructokinase (EC 2.7.1.4) [Escherichia coli K-12 mak; Arabidopsis thaliana At2g31390, At1g06030, At1g06020, At3g59480, At4g10260, At1g66430, At5g51830, At1g50390; Bacillus subtilis subsp. subtilis str. 168 gmuE]; hexokinase (EC 2.7.1.1) [Homo sapiens HKDC1, HK1, HK2, HK3, GCK; Mus musculus Hkdc1, Hk1, Hk2, Hk3, Gck; Saccharomyces cerevisiae S288C HXK1, HXK2; Arabidopsis thaliana HXK1, HXK2, HXK3, At3g20040, At1g47840, At4g37840]: ATP + D-fructose = ADP + D-fructose 6-phosphate
   note: natural substrates
   ids: KEGG R00760,R00867,R03920; MetaCyc FRUCTOKINASE-RXN; SABIO-RK 1116,8091; BRENDA BR47777
- sucrose synthase (EC 2.4.1.13) [Arabidopsis thaliana SUS1, SUS2, SUS3, SUS4, SUS5, SUS6]; sucrose-phosphate synthase (EC 2.4.1.14) [Arabidopsis thaliana SPS1, SPS2, SPS3, SPS4]: UDPglucose + D-fructose = UDP + sucrose
   note: natural substrates
   ids: KEGG R00806,R06036; MetaCyc SUCROSE-SYNTHASE-RXN; SABIO-RK 590,8404; BRENDA BS322050
Gene names in square brackets are Swiss-Prot proteins with that EC number.